sphingosine 1-phosphate(1-) (Homo sapiens): relations recorded in Recon X
These relations were computed from reaction records, so a cited paper may support only one of the underlying steps.

sphingosine 1-phosphate(1-) is produced from sphingosine(1+) [PMID 10751414].
sphingosine 1-phosphate(1-) is used to produce Hexadecenal [PMID 2061324, 5432798, 11018465]; O-phosphonatoethanaminium(1-) [PMID 2061324, 5432798, 11018465, 14570870]; hexadecanoic acid [PMID 11018465, 14570870]; sphingosine(1+) [PMID 9705349, 12815058, 17379599, 25814022, 32887262].